# DNMBP
Organism: Homo sapiens
Identifier: Q6XZF7
Protein name: Dynamin-binding protein

Regulation collected from pathway and interaction resources:
- AR (Androgen receptor) regulates transcription of DNMBP [HTRIdb; PMID 20610535]
- Binding partners, no direction known: BIN3 [HINT, IntAct, Lit-BM-17; PMID 33961781, 35271311, 18654987, 26186194]; DNMBP [DIP, HINT, HPRD; PMID 24332715, 14506234]; EVL [HPRD, Lit-BM-17; PMID 14506234]; WASL [DIP, HINT, HPRD; PMID 24332715, 14506234]

Intercellular roles and location: extracellular, intracellular